EC 3.1.13.2: exoribonuclease H (BRENDA) (part 5 of 5)
Reaction: 3'-end directed exonucleolytic cleavage of viral RNA-DNA hybrid

Santos, A.F.; Lengruber, R.B.; Soares, E.A.; Jere, A.; Sprinz, E.; Martinez, A.M.; Silveira, J.; Sion, F.S.; Pathak, V.K.; Soares, M.A. Conservation patterns of HIV-1 RT connection and RNase H domains: identification of new mutations in NRTI-treated patients (2008), PLoS ONE, 3, e1781.
Organisms: Human immunodeficiency virus 1
Variants: identification of mutations in nucleoside reverse transcriptase inhibitor-treated patients. 3 mutations are found exclusively in nucleoside reverse transcriptase inhibitor-treated isolates. 9 mutations in the connection and 6 mutations in the RNase H are associated with nucleoside reverse transcriptase inhibitor treatment in subtype B. Some of them lay in or close to amino acid residues which contact nucleic acid or near the RNase H active site. Several of the residues have been recently associated to nucleoside reverse transcriptase inhibitor exposure or increase drug resistance to nucleoside reverse transcriptase inhibitor
Names used: RNase H

Abdur, R.; Gerlits, O.O.; Gan, J.; Jiang, J.; Salon, J.; Kovalevsky, A.Y.; Chumanevich, A.A.; Weber, I.T.; Huang, Z. Novel complex MAD phasing and RNase H structural insights using selenium oligonucleotides (2014), Acta Crystallogr. Sect. D, 70, 354-361.
Organisms: Halalkalibacterium halodurans, Halalkalibacterium halodurans DSM 18197
Protein: rnhA (Q9KEI9) [Halalkalibacterium halodurans, Halalkalibacterium halodurans DSM 18197]
Natural substrates and products: DNA-RNA hybrid + H2O -> ? [Halalkalibacterium halodurans, Halalkalibacterium halodurans DSM 18197]
Crystal structure: in complex with selenium-modified DNA/RNA, sitting drop vapor diffusion method, using 0.1 M MES pH 6.5, 12% (w/v) PEG 20000 [Halalkalibacterium halodurans]
Names used: RNase H [Halalkalibacterium halodurans]

Kirby, K.A.; Marchand, B.; Ong, Y.T.; Ndongwe, T.P.; Hachiya, A.; Michailidis, E.; Leslie, M.D.; Sietsema, D.V.; Fetterly, T.L.; Dorst, C.A.; Singh, K.; Wang, Z.; Parniak, M.A.; Sarafianos, S.G. Structural and inhibition studies of the RNase H function of xenotropic murine leukemia virus-related virus reverse transcriptase (2012), Antimicrob. Agents Chemother., 56, 2048-2061.
Organisms: Human immunodeficiency virus 1, Moloney murine leukemia virus, Xenotropic MuLV-related virus
Protein: gag-pol (A1Z651) (clone VP62) [Xenotropic MuLV-related virus]
Substrates and products: DNA-RNA hybrid + H2O -> ? (a Cy3-Tr35/Pd22 RNA-DNA hybrid is cut at approximately 18 base pair upstream from the 3' primer end) [Human immunodeficiency virus 1]; DNA-RNA hybrid + H2O -> ? (a Cy3-Tr35/Pd22 RNA-DNA hybrid is cut at approximately 19 base pair upstream from the 3' primer end) [Moloney murine leukemia virus, Xenotropic MuLV-related virus]; HTS-1 RNA-DNA + H2O -> ? [Moloney murine leukemia virus, Human immunodeficiency virus 1, Xenotropic MuLV-related virus]; HTS-2 RNA-DNA + H2O -> ? [Moloney murine leukemia virus, Human immunodeficiency virus 1, Xenotropic MuLV-related virus]
Metals and ions: Mg2+ (RNase H activity is slightly faster in the presence of Mg2+ than Mn2+) [Human immunodeficiency virus 1]; Mn2+ (optimal RNase H activitiy in the presence of Mn2+ and not Mg2+) [Moloney murine leukemia virus, Xenotropic MuLV-related virus]
Inhibitors (-): 4-[(4'-aminomethyl-1,1'-biphenyl)methyl]-1-hydroxy-1,8-naphthyridin-2-one (potent inhibitor) [Human immunodeficiency virus 1, Moloney murine leukemia virus, Xenotropic MuLV-related virus]; 7-(furan-2-yl)-2-hydroxy-isoquinoline-1,3(2H,4H)-dione [Human immunodeficiency virus 1, Moloney murine leukemia virus, Xenotropic MuLV-related virus]; beta-thujaplicinol [Human immunodeficiency virus 1, Moloney murine leukemia virus]; beta-thujaplicinol (able to inhibit RNase H in the presence of 200 nM HTS-1 RNA-DNA substrate. However, beta-thujaplicinol is not able to inhibit RNase H as the concentration of RNA-DNA substrate is increased) [Xenotropic MuLV-related virus]; trihydroxybenzoylbiphenyl carboxylate hydrazone [Human immunodeficiency virus 1, Moloney murine leukemia virus, Xenotropic MuLV-related virus]; trihydroxybenzoylnaphthyl hydrazone [Human immunodeficiency virus 1, Moloney murine leukemia virus, Xenotropic MuLV-related virus]
Crystal structure: sitting drop vapor diffusion method, using 27% (w/v) polyethylene glycol 1500 and 0.1 M sodium citrate, pH 4.7 [Xenotropic MuLV-related virus]
Cloning: expressed in Escherichia coli [Moloney murine leukemia virus, Human immunodeficiency virus 1, Xenotropic MuLV-related virus]
Purification: GST column chromatography and gel filtration [Moloney murine leukemia virus, Human immunodeficiency virus 1, Xenotropic MuLV-related virus]
Names used: RNase H [Moloney murine leukemia virus, Human immunodeficiency virus 1, Xenotropic MuLV-related virus]

Alla, N.R.; Nicholson, A.W. Evidence for a dual functional role of a conserved histidine in RNA-DNA heteroduplex cleavage by human RNase H1 (2012), FEBS J., 279, 4492-4500.
Organisms: Homo sapiens
Natural substrates and products: DNA-RNA hybrid + H2O -> ?
Metals and ions: Co2+ (10 mM Co2+ supports catalytic activity); K+ (optimal concentration of 100-150 mM); Mg2+ (preferred cofactor, optimal concentration of 10 mM); Mn2+ (5 mM Mn2+ supports catalytic activity); not influenced by Ca2+, Ni2+ and Zn2+
KM: 0.000097 mM for DNA-RNA hybrid (wild type enzyme, at pH 7.5 and 30°C); 0.000106 mM for DNA-RNA hybrid (mutant enzyme H264A, at pH 7.5 and 30°C)
kcat: 0.025 s-1 for DNA-RNA hybrid (mutant enzyme H264A, at pH 7.5 and 30°C); 3.5 s-1 for DNA-RNA hybrid (wild type enzyme, at pH 7.5 and 30°C)
kcat/KM: 240 mM-1 s-1 for DNA-RNA hybrid (mutant enzyme H264A, at pH 7.5 and 30°C); 36000 mM-1 s-1 for DNA-RNA hybrid (wild type enzyme, at pH 7.5 and 30°C)
Variants: H264A (the mutation causes an about 100fold decrease in kcat under multiple-turnover conditions, but does not alter the Km)
pH optimum: 7.5
Cloning: expressed in Escherichia coli BL21(DE3)[pLysS] cells
Purification: His-Trap HP Ni-NTA column chromatography, and gel filtration
Names used: RNase H1

Tannous, E.; Yokoyama, K.; You, D.J.; Koga, Y.; Kanaya, S. A dual role of divalent metal ions in catalysis and folding of RNase H1 from extreme halophilic archaeon Halobacterium sp. NRC-1 (2012), FEBS Open Bio, 2, 345-352.
Organisms: Halobacterium sp., Halobacterium sp. NRC-1
Natural substrates and products: 12 bp RNA/DNA hybrid + H2O -> ? (5'-(6-carboxyfluorescein)-labeled 12 base RNA (5'-cggagaugacgg-3') is hybridized with with a 1.5 M equivalent of the complementary DNA) [Halobacterium sp., Halobacterium sp. NRC-1]
Metals and ions: Mg2+ (the optimum concentration of Mg2+ for activity in the presence of 3 M NaCl is 20 mM) [Halobacterium sp.]; Mn2+ (the optimum concentration of Mn2+ for activity in the presence of 3 M NaCl is 1 mM) [Halobacterium sp.]; the enzyme requires either salt or divalent metal ions for folding and is incompletely folded in the absence of both of them [Halobacterium sp.]
Cloning: expressed in Escherichia coli BL21-CodonPlus(DE3) cells [Halobacterium sp.]
Purification: HiTrap Q column chromatography, Mono Q column chromatography, and Superdex 200pg gel filtration [Halobacterium sp.]
Names used: RNase H1 [Halobacterium sp.]; RNH1 [Halobacterium sp.]

Stafford, K.A.; Ferrage, F.; Cho, J.H.; Palmer, A.G. Side chain dynamics of carboxyl and carbonyl groups in the catalytic function of Escherichia coli ribonuclease H (2013), J. Am. Chem. Soc., 135, 18024-18027.
Organisms: Escherichia coli
Natural substrates and products: DNA-RNA hybrid + H2O -> ?
Metals and ions: Mg2+ (requires Mg2+ for catalytic activity)
Names used: ribonuclease H; RNase H; RNase HI

Babu, C.S.; Dudev, T.; Lim, C. Differential role of the protein matrix on the binding of a catalytic aspartate to Mg2+ vs Ca2+: application to ribonuclease H (2013), J. Am. Chem. Soc., 135, 6541-6548.
Organisms: Escherichia coli, Moloney murine leukemia virus
Protein: gag-pol (P03355) [Moloney murine leukemia virus]
Natural substrates and products: DNA-RNA hybrid + H2O -> ? [Escherichia coli, Moloney murine leukemia virus]
Metals and ions: Mg2+ (native cofactor) [Escherichia coli, Moloney murine leukemia virus]
Inhibitors (-): Ca2+ (competitive inhibitor) [Escherichia coli, Moloney murine leukemia virus]
Names used: ribonuclease H [Escherichia coli, Moloney murine leukemia virus]; RNase H [Escherichia coli, Moloney murine leukemia virus]; RNase HI [Escherichia coli, Moloney murine leukemia virus]

Rosen, L.E.; Kathuria, S.V.; Matthews, C.R.; Bilsel, O.; Marqusee, S. Non-native structure appears in microseconds during the folding of E. coli RNase H (2015), J. Mol. Biol., 427, 443-453.
Organisms: Escherichia coli
Protein: rnhA (P0A7Y4)
Natural substrates and products: DNA-RNA hybrid + H2O -> ?
Variants: I53D (inactive)
Cloning: expressed in Escherichia coli Rosetta2(DE3)pLysS cells
Purification: heparin column chromatography and HiTrap Capto S column chromatography
Renaturation: using a 6 M to 0.6 M urea concentration jump
Names used: RNase H

Zhou, D.; Chung, S.; Miller, M.; Grice, S.F.; Wlodawer, A. Crystal structures of the reverse transcriptase-associated ribonuclease H domain of xenotropic murine leukemia-virus related virus (2012), J. Struct. Biol., 177, 638-645.
Organisms: Xenotropic MuLV-related virus
Protein: gag-pol (A1Z651)
Natural substrates and products: DNA-RNA hybrid + H2O -> ?
Metals and ions: Mn2+ (dependent on)
Inhibitors (-): beta-thujaplicinol
Crystal structure: hanging drop vapor diffusion method, using 40% (w/v) PEG1500, 100 mM Na citrate pH 4.7, and 5 mM MgCl2
Cloning: expressed in Escherichia coli BL21(DE3) Codon Plus RIL cells
Purification: His Trap column chromatography, heparin column chromatography, and Superdex 75 gel filtration
Names used: RNase H

Ko, C.; Shin, Y.C.; Park, W.J.; Kim, S.; Kim, J.; Ryu, W.S. Residues Arg703, Asp777, and Arg781 of the RNase H domain of hepatitis B virus polymerase are critical for viral DNA synthesis (2014), J. Virol., 88, 154-163.
Organisms: Hepatitis B virus
Natural substrates and products: DNA-RNA hybrid + H2O -> ?
Variants: D777A (the mutant shows loss of catalytic activity); D778A (the mutant shows a defect in enzyme activity); K745A (the mutant shows a defect in enzyme activity); R703A (the mutant shows loss of catalytic activity); R781A (the mutant shows a defect in enzyme activity)
Names used: RNase H

Hayer, J.; Rodriguez, C.; Germanidis, G.; Deleage, G.; Zoulim, F.; Pawlotsky, J.M.; Combet, C. Ultradeep pyrosequencing and molecular modeling identify key structural features of hepatitis B virus RNase H, a putative target for antiviral intervention (2014), J. Virol., 88, 574-582.
Organisms: Hepatitis B virus
Natural substrates and products: DNA-RNA hybrid + H2O -> ?
Names used: RNase H

Sipova, H.; Springer, T.; Rejman, D.; Simak, O.; Petrova, M.; Novak, P.; Rosenbergova, S.; Pav, O.; Liboska, R.; Barvik, I.; Stepanek, J.; Rosenberg, I.; Homola, J. 5'-O-Methylphosphonate nucleic acids--new modified DNAs that increase the Escherichia coli RNase H cleavage rate of hybrid duplexes (2014), Nucleic Acids Res., 42, 5378-5389.
Organisms: Escherichia coli
Natural substrates and products: DNA-RNA hybrid + H2O -> ?
Substrates and products: heteroduplexes with 5'-O-methylphosphonate units in the antisense strand exhibit a significant increase in RNase H cleavage activity by up to 3fold in comparison with the natural heteroduplex
Names used: RNase H

Tannous, E.; Kanaya, S. Divalent metal ion-induced folding mechanism of RNase H1 from extreme halophilic archaeon Halobacterium sp. NRC-1 (2014), PLoS ONE, 9, e109016.
Organisms: Halobacterium sp., Halobacterium sp. NRC-1
Protein: rnhA (Q9HSF6) [Halobacterium sp., Halobacterium sp. NRC-1]
Natural substrates and products: DNA-RNA hybrid + H2O -> ? [Halobacterium sp., Halobacterium sp. NRC-1]
Substrates and products: 5'-fluorescein-labeled RNA/DNA hybrid + H2O -> ? [Halobacterium sp., Halobacterium sp. NRC-1]
Metals and ions: Mn2+ (folding of Halo-RNase H1 is induced by binding of Mg2+ (10 mM) to the bi/quad-aspartate site in a low-salt condition (50 mM NaCl)) [Halobacterium sp.]; Mn2+ (folding of Halo-RNase H1 is induced by binding of Mn2+ (1 mM) to the bi/quad-aspartate site in a low-salt condition (50 mM NaCl)) [Halobacterium sp.]
Thermal stability: 58.6 °C (melting temperature in the absence of Mn2+) [Halobacterium sp.]; 63.1 °C (melting temperature in the presence of 1 mM Mn2+) [Halobacterium sp.]
Cloning: expressed in Escherichia coli BL21-CodonPlus(DE3) cells [Halobacterium sp.]
Purification: Mono Q column chromatography [Halobacterium sp.]
Names used: RNase H1 [Halobacterium sp.]

Smyshlyaev, G.; Voigt, F.; Blinov, A.; Barabas, O.; Novikova, O. Acquisition of an Archaea-like ribonuclease H domain by plant L1 retrotransposons supports modular evolution (2013), Proc. Natl. Acad. Sci. USA, 110, 20140-20145.
Organisms: Arabidopsis thaliana
Natural substrates and products: DNA-RNA hybrid + H2O -> ?
Cloning: expressed in Escherichia coli BL21(DE3) cells
Purification: Ni2+-Sepharose column chromatography and S200 gel filtration
Names used: ribonuclease H; RNH; Ta11

Nguyen, T.N.; Angkawidjaja, C.; Kanaya, E.; Koga, Y.; Takano, K.; Kanaya, S. Activity, stability, and structure of metagenome-derived LC11-RNase H1, a homolog of Sulfolobus tokodaii RNase H1 (2012), Protein Sci., 21, 553-561.
Organisms: Sulfurisphaera tokodaii, Sulfurisphaera tokodaii DSM 16993
Protein: rnhA (F9VN79) [Sulfurisphaera tokodaii, Sulfurisphaera tokodaii DSM 16993]
Natural substrates and products: DNA-RNA hybrid + H2O -> ? [Sulfurisphaera tokodaii, Sulfurisphaera tokodaii DSM 16993]; double-stranded RNA + H2O -> ? (substrate of RNase H1) [Sulfurisphaera tokodaii, Sulfurisphaera tokodaii DSM 16993]; LC11-RNase H1 does not exhibit double strand RNase activity [Sulfurisphaera tokodaii, Sulfurisphaera tokodaii DSM 16993]
Metals and ions: no activity with Ca2+ [Sulfurisphaera tokodaii]; Na+ (LC11-RNase H1 exhibits the highest activity in the presence of 10 mM NaCl. Its activity gradually decreases as the salt concentration increases) [Sulfurisphaera tokodaii]
Subunits: monomer (1 * 15600, LC11-RNase H1, calculated from amino acid sequence) [Sulfurisphaera tokodaii]; monomer (1 * 16000, LC11-RNase H1, SDS-PAGE) [Sulfurisphaera tokodaii]
Molecular weight: 15600 Da (1 * 15600, LC11-RNase H1, calculated from amino acid sequence) [Sulfurisphaera tokodaii]; 16000 Da (1 * 16000, LC11-RNase H1, SDS-PAGE) [Sulfurisphaera tokodaii]; 18000 Da (LC11-RNase H1, gel filtration) [Sulfurisphaera tokodaii]
pH optimum: 10 (optimum pH for LC11-RNase H1) [Sulfurisphaera tokodaii]
Crystal structure: sitting drop vapor diffusion method, using 0.1 M imidazole pH 8.0, 0.2 M NaCl, 0.4 M NaH2PO4, and 1.6 M K2HPO4 [Sulfurisphaera tokodaii]
Cloning: expressed in Escherichia coli MIC2067(DE3) cells [Sulfurisphaera tokodaii]
Purification: HiTrap Q column chromatography and Superdex 200 gel filtration [Sulfurisphaera tokodaii]
Names used: LC11-RNase H1 (metagenome-derived LC11-RNase H1 is a homolog of Sulfolobus tokodaii RNase H1 that lacks a C-terminal tail, which is responsible for hyperstabilization) [Sulfurisphaera tokodaii]; RNase H1 [Sulfurisphaera tokodaii]

Leo, B.; Hartl, M.J.; Schweimer, K.; Mayr, F.; Woehrl, B.M. Insights into the structure and activity of prototype foamy virus RNase H (2012), Retrovirology, 9, 14.
Organisms: Human spumaretrovirus
Protein: foamy virus
Natural substrates and products: DNA-RNA hybrid + H2O -> ?
Metals and ions: Mg2+ (two Mg2+ ions are bound in the catalytic center. The purified RNase H domain is stable in the presence of Mg2+ ions)
Subunits: monomer (1 * 18000, calculated from amino acid sequence)
Molecular weight: 18000 Da (1 * 18000, calculated from amino acid sequence); 19000 Da (gel filtration)
Cloning: expressed in Escherichia coli Rosetta DE3 cells
Purification: Ni-affinity column chromatography and gel filtration
Names used: RNase H

Leo, B.; Schweimer, K.; Roesch, P.; Hartl, M.J.; Woehrl, B.M. The solution structure of the prototype foamy virus RNase H domain indicates an important role of the basic loop in substrate binding (2012), Retrovirology, 9, 73.
Organisms: Human spumaretrovirus
Protein: pol (P14350) (foamy virus)
Natural substrates and products: DNA-RNA hybrid + H2O -> ?
Variants: C654S (the mutant shows wild type activity); D599N/H742N (the RNase H activity of the mutant is seriously impaired)
Subunits: x * 18000, estimateted from amino acid sequence
Molecular weight: 18000 Da (x * 18000, estimateted from amino acid sequence)
Names used: ribonuclease H; RNase H

Villa, J.A.; Pike, D.P.; Patel, K.B.; Lomonosova, E.; Lu, G.; Abdulqader, R.; Tavis, J.E. Purification and enzymatic characterization of the hepatitis B virus ribonuclease H, a new target for antiviral inhibitors (2016), Antiviral Res., 132, 186-195 .
Organisms: Hepatitis B virus
Protein: HBV, genotype C isolate V01460
Substrates and products: the 3'-5' exoribonuclease activity of the HBV RNaseH is determined. The enzyme also shows endolytic activity (EC 3.1.26.4) in DNA oligonucleotide (ODN)-directed RNA cleavage assays are conducted. Substrate specificity of the HBV RNaseH, overview
Metals and ions: Mg2+ (required, four RNaseH active site conserved carboxylates (the DEDD motif) coordinate two divalent cations, usually Mg2+)
Function: evolution (RNaseH enzymes belong to the nucleotidyl transferase superfamily whose members share a similar protein fold and catalytic mechanism); the RNaseH active site contains four conserved carboxylates (the DEDD motif) that coordinate two divalent cations, usually Mg2+. The RNA cleavage mechanism requires both cations to promote a hydroxyl-mediated nucleophilic scission reaction; physiological function (the endonucleolytic RNaseH activity (EC 3.1.26.4) requires an DNA:RNA duplex 14 nt or more and cannot tolerate a stem-loop in either the RNA or DNA strands. It tolerates a nick in the DNA strand but not a gap. The RNaseH has no obvious sequence specificity or positional dependence within the RNA, and it cuts the RNA at multiple positions even within the minimal 14 nt duplex. The RNaseH also possesses a processive 3'-5' exoribonuclease activity (EC 3.1.13.2) that is slower than the endonucleolytic reaction. The HBV reverse transcription mechanism features an initial endoribonucleolytic cut, 3'-5' degradation of RNA, and a sequence-independent terminal RNA cleavage)
Variants: D702A/E731A (sequences encoding HBV RNaseH residues 809-844 are deleted from pMal-HRHgtC to create pMal-HRHgtCDELTA5. Active site residues D702 and E731 are mutated to alanines to create pMAL-HRHgtC(D702A/E731A) which encodes an inactive RNaseH)
pH optimum: 8 (assay at)
Temperature optimum: 42 °C (assay at)
Cloning: HBV RNaseH sequences from genotype C isolate V01460 encoding residues corresponding to amino acids 688 to 844 of the HBV polymerase (reference strain ADW2, genotype A) are cloned by gene synthesis into pMAL-c5X-His with sequences encoding a His6-tag appended to the 3' end of the RNaseH gene to create pMal-HRHgtC. Sequences encoding Ala-Gly-Ala are inserted between the maltose binding protein (MBP) and HBV RNaseH sequences, and sequences encoding Gly-Ala-Gly are inserted between sequences for the RNaseH and the His6-tag. Recombinant expression of wild-type and mutant His6-tagged enzymes in Escherichia coli strain BL21(DE3)
Purification: recombinant C-terminally His6-tagged wild-type and mutant enzymes from Escherichia coli strain BL21(DE3) cell 54000 x g supernatant by nickel affinity chromatography and dialysis. Purification in the presence of ATP and Mg2+ greatly increases the specific activity of the RNaseH in an DNA oligonucleotide-directed RNA cleavage assay
Application: drug development (an active recombinant His6-tagged HBV RNaseH is suitable for low-throughput drug screening and can be used to discover enzyme inhibitors, many of which work against viral replication in cells)
Names used: cf. EC 3.1.26.4; ribonuclease H; RNaseH

Edwards, T.C.; Mani, N.; Dorsey, B.; Kakarla, R.; Rijnbrand, R.; Sofia, M.J.; Tavis, J.E. Inhibition of HBV replication by N-hydroxyisoquinolinedione and N-hydroxypyridinedione ribonuclease H inhibitors (2019), Antiviral Res., 164, 70-80 .
Organisms: Hepatitis B virus
Protein: HBV
Substrates and products: cleavage of RNA:DNA hybrid substrate
Inhibitors (-): 1,6-dihydroxy-4-methyl-5-(N-phenoxyethanimidoyl)pyridin-2(1H)-one; 1,6-dihydroxy-4-methyl-5-[N-[(4-methylphenyl)methoxy]ethanimidoyl]pyridin-2(1H)-one; 1,6-dihydroxy-5-[N-[(2-methoxyphenyl)methoxy]ethanimidoyl]-4-methylpyridin-2(1H)-one; 1,6-dihydroxy-5-[N-[(4-methoxyphenyl)methoxy]ethanimidoyl]-4-methylpyridin-2(1H)-one; 5-[N-(4-fluorophenoxy)ethanimidoyl]-1,6-dihydroxy-4-methylpyridin-2(1H)-one; 5-[N-(benzyloxy)ethanimidoyl]-1,6-dihydroxy-4-methylpyridin-2(1H)-one; 5-[N-[(2-aminophenyl)methoxy]ethanimidoyl]-1,6-dihydroxy-4-methylpyridin-2(1H)-one; 5-[N-[(2-fluorophenyl)methoxy]ethanimidoyl]-1,6-dihydroxy-4-methylpyridin-2(1H)-one; 5-[N-[(4-fluorophenyl)methoxy]ethanimidoyl]-1,6-dihydroxy-4-methylpyridin-2(1H)-one; 7-benzamido-N,N-diethyl-2-hydroxy-1,3-dioxo-1,2,3,4-tetrahydroisoquinoline-4-carboxamide; ethyl 6-hydroxy-2-methoxy-5,7-dioxo-5,6,7,8-tetrahydro-1,6-naphthyridine-8-carboxylate; methyl 7-benzamido-2-hydroxy-1,3-dioxo-1,2,3,4-tetrahydroisoquinoline-4-carboxylate; inhibition of hepatitis B virus (HBV) replication by alpha-tropolone, N-hydroxyisoquinolinedione, and N-hydroxypyridinedione ribonuclease H inhibitors. Three compound classes, the alpha-hydroxytropolones, N-hydroxyisoquinolinediones, and N-hydroxypyridinediones are found by inhibitor screening, that suppress viral replication in cells by blocking the HBV RNaseH. These compounds preferentially suppress the plus-polarity DNA strands, induce truncation of the minus-polarity DNA strands, and cause accumulation of extensive RNA:DNA heteroduplexes in capsids as expected from their inhibition of the RNaseH. Seven N-hydroxyisoquinolinediones inhibit HBV replication, but the therapeutic indexes does not improve over what is reported. All nine of the N-hydroxypyridinedioness inhibit HBV replication. The N-hydroxypyridinedione compound class holds potential for antiviral discovery. No inhibition by A10 and A11. Determination of cellular toxicity and EC50 values for HBV replication inhibition in presence of DNA for the inhibitor compounds, overview. Comparison with effects on the human enzyme; N-(4-chlorophenyl)-6-hydroxy-2-methoxy-5,7-dioxo-5,6,7,8-tetrahydro-1,6-naphthyridine-8-carboxamide; N-(4-fluorophenyl)-6-hydroxy-2-methoxy-5,7-dioxo-5,6,7,8-tetrahydro-1,6-naphthyridine-8-carboxamide; N-[(4-fluorophenyl)methyl]-2,6-dihydroxy-5,7-dioxo-5,6,7,8-tetrahydro-1,6-naphthyridine-8-carboxamide
Function: malfunction (inhibition of hepatitis B virus (HBV) replication by N-hydroxyisoquinolinedione and N-hydroxypyridinedione ribonuclease H inhibitors. Blocking the HBV RNaseH activity prevents removal of the RNA strand from the minus-polarity DNA strand, resulting in an accumulation of RNA:DNA heteroduplexes); physiological function (the endonucleolytic RNaseH activity (EC 3.1.26.4) requires an DNA:RNA duplex 14 nt or more and cannot tolerate a stem-loop in either the RNA or DNA strands. It tolerates a nick in the DNA strand but not a gap. The RNaseH has no obvious sequence specificity or positional dependence within the RNA, and it cuts the RNA at multiple positions even within the minimal 14 nt duplex. The RNaseH also possesses a processive 3'-5' exoribonuclease activity (EC 3.1.13.2) that is slower than the endonucleolytic reaction. The RNaseH is one of two enzymatically active domains on the HBV polymerase that synthesizes the partially double-stranded DNA genome via reverse transcription. The reverse transcriptase (RT) domain of the polymerase protein copies the pregenomic RNA (pgRNA) template to form the minus-polarity DNA strand. The RNaseH recognizes RNA:DNA heteroduplexes that are formed during minus-polarity DNA synthesis and degrades the RNA strand. The polymerase then synthesizes the positive polarity DNA strand, but it typically arrests after making only about 50% of the plus-polarity DNA strand. Both enzymatic activities of the polymerase are required for synthesis of the HBV genome)
Source tissue: hepatitis B virus propagation in HepBHAe82, HepDES19, and HepDE19 cell lines, overview. HepDES19/HepDE19 cells are HepG2 (human hepatoblastoma) cell line derivatives stably transfected with an HBV genotype D genome under the control of a tetracycline-repressible promoter. HepBHAe82 cell line is a HBV cell culture system that is similar to the HepDES19 but it has an in-frame HA epitope tag in the N-terminal coding sequence of HBeAg in the HBV transgene, without disrupting any cis-elements critical for HBV replication, cccDNA transcription, and HA-HBeAg secretion
pH optimum: 8 (assay at)
Temperature optimum: 37 °C (assay at)
Cloning: recombinant expression of His-tagged HBV ribonuclease H1 in Escherichia coli
Purification: recombinant His-tagged HBV ribonuclease H1 from Escherichia coli by nickel affinity chromatography
Application: drug development (the HBV ribonuclease H (RNaseH) as an antiviral drug target)
Names used: cf. EC 3.1.26.4; ribonuclease H; RNaseH

Lawler, J.L.; Mukherjee, P.; Coen, D.M. Herpes simplex virus 1 DNA polymerase RNase H activity acts in a 3'-to-5' direction and is dependent on the 3'-to-5' exonuclease active site (2018), J. Virol., 92, e01813-17 .
Organisms: Human alphaherpesvirus 1
Protein: HSV-1
Natural substrates and products: Herpes simplex virus 1 DNA polymerase shows also RNase H activity and acts in a 3'-to-5' direction, the activity is dependent on the 3'-to-5' exonuclease active site. No RNase H activity of HSV-1 DNA polymerase on RNA-DNA hybrids with 5' RNA termini
Substrates and products: in vitro assays are performed utilizing purified wild-type Pol and the D368A exonuclease-deficient mutant, testing the ability of these enzymes to extend a fluorescently labeled DNA hairpin primer-template and degrade dsDNA and RNA-DNA hybrid hairpin substrates over time, assay of RNase H activity using differentially end-labeled templates with 5' or 3' RNA termini, e.g. 6-FAM-labeled hairpin RNA-DNA substrate with a 3' RNA terminus. Wild-type HSV Pol exhibits readily detectable RNase H activity on this substrate in the 3'-to-5' direction, while the mutant is inactive. Neither wild-type nor D368A Pol exhibits detectable RNase H activity on a substrate with a 5' RNA terminus
Metals and ions: Mg2+ (required)
Specific activity: reaction velocities of wild-type and mutant enzymes in polymerase (EC 2.7.7.49) and 3'-to-5' RNase H activity, overview. Comparison of rates of 5'-to-3' polymerase, 3'-to-5' exonuclease, and degradation of RNA-DNA with 3' termini over a range of enzyme concentrations. The initial rates of the wild-type 5'-to-3' polymerase, D368A 5'-to-3' polymerase, wild-type 3'-to-5' exonuclease, and wild-type degradation of RNA with 3' termini in RNA-DNA hybrids are determined
Function: HSV-1 Pol contains four domains: the pre-NH2-terminal domain, the NH2-terminal domain, the 3'-to-5' exonuclease (Exo) domain, and the polymerase domain, composed of the palm, finger, and thumb subdomains; physiological function (among the activities of herpes simplex virus 1 DNA polymerase (HSV-1 Pol) is an intrinsic RNase H activity that cleaves RNA from RNA-DNA hybrids. The wild-type HSV-1 Pol is able to cleave RNA from the annealed RNA-DNA hairpin template, but only detectably with a 3' RNA terminus in a 3'-to-5' direction and at a rate lower than that of the exonuclease activity. These results suggest that HSV-1 Pol does not have an RNase H separable from its 3'-to-5' exonuclease activity and that this activity prefers DNA degradation over degradation of RNA from RNA-DNA hybrids. No RNase H activity of HSV-1 DNA polymerase on RNA-DNA hybrids with 5' RNA termini)
Variants: generation of a 3'-to-5' exonuclease-deficient mutant, D368A Pol. Wild-type and D368A mutant DNA polymerase exhibit similar polymerase activities, but the mutant enzyme is drastically impaired for 3'-to-5' exonuclease activity, with no activity detected even at high enzyme-to-DNA substrate ratios. The mutant shows no detectable ability to excise RNA with either a 3' or 5' terminus in contrast to the wild-type enzyme. Wild-type HSV Pol exhibits readily detectable RNase H activity on 6-FAM-labeled hairpin RNA-DNA substrate with a 3' RNA terminus in the 3'-to-5' direction, while the mutant is inactive. Neither wild-type nor D368A Pol exhibits detectable RNase H activity on a substrate with a 5' RNA terminus
Application: medicine (HSV-1 DNA polymerase is a crucial target for antivirals against HSV-1 infection)
Names used: 3'-to-5' RNase H; cf. EC 2.7.7.49; ribonuclease H; RNase H

Kholod, N.; Sivogrivov, D.; Latypov, O.; Mayorov, S.; Kuznitsyn, R.; Kajava, A.V.; Shlyapnikov, M.; Granovsky, I. Single substitution in bacteriophage T4 RNase H alters the ratio between its exo- and endonuclease activities (2015), Mutat. Res., 781, 49-57 .
Organisms: Tequatrovirus T4
Protein: rnh (P13319)
Natural substrates and products: phage T4 RNase H shows 5'-3'exonuclease (EC 3.1.13.2) and flap endonuclease (EC 3.1.99.) activities on dsDNA
Substrates and products: synthetic DNA substrates are used
Function: evolution (RNase H belongs to the eukaryotic Mre11/Rad50 (MR) and bacterial SbcCD complex family. The crystal structure of T4 RNase H shows a close homology to flap endonucleases of the FEN-1 family rather than RNase H family. FEN-1 is a family of structure-specific 5'-nucleases, which is conserved from bacteriophage to humans); malfunction (the V43I substitution increases the ratio between exonuclease (EC 3.1.13.2) and endonuclease (EC 3.1.99.) activities of RNase H whereas L242I substitution does not affect the nuclease activity of RNase H in vitro. The Das13 mutant of RNase H has substitutions of valine 43 and leucine 242 with isoleucines. Both mutations are necessary for the full das mutant effect in vivo. The V43I substitution may lead to disposition of H4 helix, responsible for the interaction with the first base pairs of 5' end of branched DNA. These structural changes may affect unwinding of the first base pairs of gapped or nicked DNA generating a short flap and therefore may stabilize the DNA-enzyme complex. The L242I substitution does not affect the structure of RNase H and its role in providing the das-effect remains unclear); molecular modelling of the nuclease structure; physiological function (RNase H is a 5'-nuclease required to remove RNA primers from lagging strand fragments during DNA replication. It forms the gp46/47 enzyme complex consisting of a DNA-activated ATPase, an ssDNA endonuclease and a 3'-5' dsDNA exonuclease)
Localisation: membrane (bound)
Variants: C724A (site-directed mutagenesis); L242I (naturally occuring mutation, the substitution does not affect the structure of RNase H and its role in providing the das-effect remains unclear); V43I (naturally occuring mutation, the V43I substitution may lead to disposition of H4 helix, responsible for the interaction with the first base pairs of 5' end of branched DNA. These structural changes may affect unwinding of the first base pairs of gapped or nicked DNA generating a short flap and therefore may stabilize the DNA-enzyme complex)
pH optimum: 8 (assay at)
Temperature optimum: 30 °C (assay at)
Cloning: gene rnh, DNA and amino acid sequence determination and analysis of the rnh genes from phages T4D, das13, NG163das13 and NG163, recombinant expression of N-terminally His6-tagged wild-type and mutant enzymes in Escherichia coli strain L21(DE3)/pLysE
Purification: recombinant N-terminally His6-tagged wild-type and mutant enzymes from Escherichia coli strain L21(DE3)/pLysE by nickel affinity chromatography, tag cleavage by TEV protease, dialysis, and again nickel affinity chromatography and dialysis
Names used: ribonuclease H; RNase H; RNH; T4 RNase H